Organism: Homo sapiens
Source: DisGeNet, disease

Members (15):
- ABCB7, ARCN1, ATP7A, CACNA1A, CACNA2D2, CACNB4, CP, EGR3, GABRA1, GABRA4, HCN1, NPC1, SCN8A, SLC2A1, UROC1

Category: Tremor, Rubral